two-component system, glycerol uptake and utilization response regulator
KEGG ortholog K18444
Symbol: rrp1

[Pathways]
* Two-component system (map02020)

[Functional classification]
* KEGG Orthology (KO) > Brite Hierarchies > Protein families: signaling and cellular processes > Two-component system
* Two-component system > Cell cycle family > Hk1-Rrp1 (glycerol uptake and utilization)

[Cross-references]
* COG: COG3706
* GO: 0000156

[References]
* Caimano MJ et al. The hybrid histidine kinase Hk1 is part of a two-component system that is essential for survival of Borrelia burgdorferi in feeding Ixodes scapularis ticks. Infect Immun 79:3117-30 (2011) doi:10.1128/IAI.05136-11
